Pathway: malonyl-CoA biosynthesis
Organism: Rubrobacter xylanophilus (strain DSM 9941 / JCM 11954 / NBRC 16129 / PRD-1)

Class: Lipid metabolism

Sub-pathway: malonyl-CoA from acetyl-CoA
Step 1 of 1: Acetyl-coenzyme A carboxylase carboxyl transferase subunit alpha, gene accA (Rxyl_2087), UniProt Q1AU97, EC 2.1.3.15
  N(6)-carboxybiotinyl-L-lysyl-[protein] + acetyl-CoA = N(6)-biotinyl-L-lysyl-[protein] + malonyl-CoA [RHEA:54728]
  Location: Cytoplasm
  Function: Component of the acetyl coenzyme A carboxylase (ACC) complex. First, biotin carboxylase catalyzes the carboxylation of biotin on its carrier protein (BCCP) and then the CO(2) group is transferred by the carboxyltransferase to acetyl-CoA to form malonyl-CoA.
  Evidence for the pathway: by sequence model
Step 1 of 1: Acetyl-coenzyme A carboxylase carboxyl transferase subunit beta, gene accD (Rxyl_2088), UniProt Q1AU96, EC 2.1.3.15
  N(6)-carboxybiotinyl-L-lysyl-[protein] + acetyl-CoA = N(6)-biotinyl-L-lysyl-[protein] + malonyl-CoA [RHEA:54728]
  Cofactors: Zn(2+)
  Location: Cytoplasm
  Evidence for the pathway: by sequence model
